Reaction: N-acetyl-D-glucosamine (MNXM1105935) + sulfate (MNXM58) + Keratan sulfate I, degradation product 17 (MNXM8789) = Keratan sulfate I, degradation product 15 (MNXM8788) + 2 H2O (WATER)
Not balanced or not checked.
Compounds:
- N-acetyl-D-glucosamine (MNXM1105935; chebi:506227), C8H15NO6, charge 0, SMILES CC(=O)N[C@H]1C(O)O[C@H](CO)[C@@H](O)[C@@H]1O
- sulfate (MNXM58; chebi:16189), O4S, charge -2, SMILES O=S(=O)([O-])[O-]
- Keratan sulfate I, degradation product 17 (MNXM8789; biggM:ksi_deg17)
- Keratan sulfate I, degradation product 15 (MNXM8788; biggM:ksi_deg15)
- H2O (WATER; mnx:WATER), H2O, charge 0, SMILES [H]O[H]

The same reaction in each source database:
- BiGG: N-Acetyl-D-glucosamine + H+ + Keratan sulfate I, degradation product 17 + Sulfate = 2 H2O H2O + Keratan sulfate I, degradation product 15

Names: Beta-N-acetylhexosaminidase A, lysosomal

Source identifiers: BiGG NACHEXA12ly
MetaNetX MNXR101838
